30S ribosomal protein S15 (rpsO, UniProt P0ADZ4)

Organism: Escherichia coli K-12

Function
One of the primary rRNA binding proteins, it binds directly to 16S rRNA where it helps nucleate assembly of the platform of the 30S subunit by binding and bridging several RNA helices of the 16S rRNA (PubMed:12809609, PubMed:16272117). Binds to its own mRNA, stabilizing it 5-UTR and preventing its translation (PubMed:24339747).

Reactions it takes part in
30S ribosomal subunit protein S15 => 30S ribosomal protein S15